Benzo(a)pyrene (part 8 of 18)
Mus musculus, Comparative Toxicogenomics Database, MeSH D001564

- Benzo(a)pyrene inhibits the reaction [AHR protein binds to PTEN promoter] (PMID 19654925)
- Benzo(a)pyrene inhibits the reaction [Tetrachlorodibenzodioxin binds to AHR protein] (PMID 3005314)
- Benzo(a)pyrene promotes the reaction [AHR protein binds to AIF1 promoter] (PMID 19654925)
- Benzo(a)pyrene promotes the reaction [AHR protein binds to AIFM1 promoter] (PMID 19654925)
- Benzo(a)pyrene promotes the reaction [AHR protein binds to AK1 promoter] (PMID 19654925)
- Benzo(a)pyrene promotes the reaction [AHR protein binds to AK2 promoter] (PMID 19654925)
- Benzo(a)pyrene promotes the reaction [AHR protein binds to AKAP3 promoter] (PMID 19654925)
- Benzo(a)pyrene promotes the reaction [AHR protein binds to AKR1E1 promoter] (PMID 19654925)
- Benzo(a)pyrene promotes the reaction [AHR protein binds to ALDH3A1 promoter] (PMID 19654925)
- Benzo(a)pyrene promotes the reaction [AHR protein binds to ALKBH3 promoter] (PMID 19654925)
- Benzo(a)pyrene promotes the reaction [AHR protein binds to ALOX5 promoter] (PMID 19654925)
- Benzo(a)pyrene promotes the reaction [AHR protein binds to ALPPL2 promoter] (PMID 19654925)
- Benzo(a)pyrene promotes the reaction [AHR protein binds to AMH promoter] (PMID 19654925)
- Benzo(a)pyrene promotes the reaction [AHR protein binds to AMIGO3 promoter] (PMID 19654925)
- Benzo(a)pyrene promotes the reaction [AHR protein binds to AMN promoter] (PMID 19654925)
- Benzo(a)pyrene promotes the reaction [AHR protein binds to ANG2 promoter] (PMID 19654925)
- Benzo(a)pyrene promotes the reaction [AHR protein binds to ANKRD2 promoter] (PMID 19654925)
- Benzo(a)pyrene promotes the reaction [AHR protein binds to ANXA4 promoter] (PMID 19654925)
- Benzo(a)pyrene promotes the reaction [AHR protein binds to APOBEC2 promoter] (PMID 19654925)
- Benzo(a)pyrene promotes the reaction [AHR protein binds to APOF promoter] (PMID 19654925)
- Benzo(a)pyrene promotes the reaction [AHR protein binds to APP promoter] (PMID 19654925)
- Benzo(a)pyrene promotes the reaction [AHR protein binds to ARF2 promoter] (PMID 19654925)
- Benzo(a)pyrene promotes the reaction [AHR protein binds to ARHGDIA promoter] (PMID 19654925)
- Benzo(a)pyrene promotes the reaction [AHR protein binds to ARL4D promoter] (PMID 19654925)
- Benzo(a)pyrene promotes the reaction [AHR protein binds to ASB6 promoter] (PMID 19654925)
- Benzo(a)pyrene promotes the reaction [AHR protein binds to ASIC2 promoter] (PMID 19654925)
- Benzo(a)pyrene promotes the reaction [AHR protein binds to ASNS promoter] (PMID 19654925)
- Benzo(a)pyrene promotes the reaction [AHR protein binds to ASPHD1 promoter] (PMID 19654925)
- Benzo(a)pyrene promotes the reaction [AHR protein binds to ASPSCR1 promoter] (PMID 19654925)
- Benzo(a)pyrene promotes the reaction [AHR protein binds to ATP2B2 promoter] (PMID 19654925)
- Benzo(a)pyrene promotes the reaction [AHR protein binds to ATP6AP1 promoter] (PMID 19654925)
- Benzo(a)pyrene promotes the reaction [AHR protein binds to AXL promoter] (PMID 19654925)
- Benzo(a)pyrene promotes the reaction [AHR protein binds to B3GAT1 promoter] (PMID 19654925)
- Benzo(a)pyrene promotes the reaction [AHR protein binds to BAMBI promoter] (PMID 19654925)
- Benzo(a)pyrene promotes the reaction [AHR protein binds to BBS7 promoter] (PMID 19654925)
- Benzo(a)pyrene promotes the reaction [AHR protein binds to BCL11B promoter] (PMID 19654925)
- Benzo(a)pyrene promotes the reaction [AHR protein binds to BDKRB2 promoter] (PMID 19654925)
- Benzo(a)pyrene promotes the reaction [AHR protein binds to BHMT2 promoter] (PMID 19654925)
- Benzo(a)pyrene promotes the reaction [AHR protein binds to BMP8A promoter] (PMID 19654925)
- Benzo(a)pyrene promotes the reaction [AHR protein binds to BNC2 promoter] (PMID 19654925)
- Benzo(a)pyrene promotes the reaction [AHR protein binds to BOC promoter] (PMID 19654925)
- Benzo(a)pyrene promotes the reaction [AHR protein binds to BOP1 promoter] (PMID 19654925)
- Benzo(a)pyrene promotes the reaction [AHR protein binds to BPIFA5 promoter] (PMID 19654925)
- Benzo(a)pyrene promotes the reaction [AHR protein binds to BPIFB5 promoter] (PMID 19654925)
- Benzo(a)pyrene promotes the reaction [AHR protein binds to C1QTNF5 promoter] (PMID 19654925)
- Benzo(a)pyrene promotes the reaction [AHR protein binds to CACNA1C promoter] (PMID 19654925)
- Benzo(a)pyrene promotes the reaction [AHR protein binds to CACNG5 promoter] (PMID 19654925)
- Benzo(a)pyrene promotes the reaction [AHR protein binds to CAMK2B promoter] (PMID 19654925)
- Benzo(a)pyrene promotes the reaction [AHR protein binds to CAMKK2 promoter] (PMID 19654925)
- Benzo(a)pyrene promotes the reaction [AHR protein binds to CARMIL2 promoter] (PMID 19654925)
- Benzo(a)pyrene promotes the reaction [AHR protein binds to CBFA2T3 promoter] (PMID 19654925)
- Benzo(a)pyrene promotes the reaction [AHR protein binds to CBLN4 promoter] (PMID 19654925)
- Benzo(a)pyrene promotes the reaction [AHR protein binds to CCDC107 promoter] (PMID 19654925)
- Benzo(a)pyrene promotes the reaction [AHR protein binds to CCDC116 promoter] (PMID 19654925)
- Benzo(a)pyrene promotes the reaction [AHR protein binds to CCDC163 promoter] (PMID 19654925)
- Benzo(a)pyrene promotes the reaction [AHR protein binds to CCDC28B promoter] (PMID 19654925)
- Benzo(a)pyrene promotes the reaction [AHR protein binds to CCDC88C promoter] (PMID 19654925)
- Benzo(a)pyrene promotes the reaction [AHR protein binds to CCL2 promoter] (PMID 19654925)
- Benzo(a)pyrene promotes the reaction [AHR protein binds to CCN1 promoter] (PMID 19654925)
- Benzo(a)pyrene promotes the reaction [AHR protein binds to CCN5 promoter] (PMID 19654925)
- Benzo(a)pyrene promotes the reaction [AHR protein binds to CCR1L1 promoter] (PMID 19654925)
- Benzo(a)pyrene promotes the reaction [AHR protein binds to CD160 promoter] (PMID 19654925)
- Benzo(a)pyrene promotes the reaction [AHR protein binds to CD248 promoter] (PMID 19654925)
- Benzo(a)pyrene promotes the reaction [AHR protein binds to CD70 promoter] (PMID 19654925)
- Benzo(a)pyrene promotes the reaction [AHR protein binds to CD79B promoter] (PMID 19654925)
- Benzo(a)pyrene promotes the reaction [AHR protein binds to CD93 promoter] (PMID 19654925)
- Benzo(a)pyrene promotes the reaction [AHR protein binds to CD99L2 promoter] (PMID 19654925)
- Benzo(a)pyrene promotes the reaction [AHR protein binds to CDKN1A promoter] (PMID 21995607)
- Benzo(a)pyrene promotes the reaction [AHR protein binds to CDKN1B promoter] (PMID 21995607)
- Benzo(a)pyrene promotes the reaction [AHR protein binds to CDKN2D promoter] (PMID 19654925)
- Benzo(a)pyrene promotes the reaction [AHR protein binds to CELF4 promoter] (PMID 19654925)
- Benzo(a)pyrene promotes the reaction [AHR protein binds to CEND1 promoter] (PMID 19654925)
- Benzo(a)pyrene promotes the reaction [AHR protein binds to CEP72 promoter] (PMID 19654925)
- Benzo(a)pyrene promotes the reaction [AHR protein binds to CHCHD7 promoter] (PMID 19654925)
- Benzo(a)pyrene promotes the reaction [AHR protein binds to CHDH promoter] (PMID 19654925)
- Benzo(a)pyrene promotes the reaction [AHR protein binds to CHI3L1 promoter] (PMID 19654925)
- Benzo(a)pyrene promotes the reaction [AHR protein binds to CHRNA2 promoter] (PMID 19654925)
- Benzo(a)pyrene promotes the reaction [AHR protein binds to CHST11 promoter] (PMID 19654925)
- Benzo(a)pyrene promotes the reaction [AHR protein binds to CHTF18 promoter] (PMID 19654925)
- Benzo(a)pyrene promotes the reaction [AHR protein binds to CILP promoter] (PMID 19654925)
- Benzo(a)pyrene promotes the reaction [AHR protein binds to CIMAP1C promoter] (PMID 19654925)
- Benzo(a)pyrene promotes the reaction [AHR protein binds to CKMT1 promoter] (PMID 19654925)
- Benzo(a)pyrene promotes the reaction [AHR protein binds to CLDN16 promoter] (PMID 19654925)
- Benzo(a)pyrene promotes the reaction [AHR protein binds to CLN5 promoter] (PMID 19654925)
- Benzo(a)pyrene promotes the reaction [AHR protein binds to CMC1 promoter] (PMID 19654925)
- Benzo(a)pyrene promotes the reaction [AHR protein binds to CMTM5 promoter] (PMID 19654925)
- Benzo(a)pyrene promotes the reaction [AHR protein binds to CNN1 promoter] (PMID 19654925)
- Benzo(a)pyrene promotes the reaction [AHR protein binds to CNTN2 promoter] (PMID 19654925)
- Benzo(a)pyrene promotes the reaction [AHR protein binds to COL15A1 promoter] (PMID 19654925)
- Benzo(a)pyrene promotes the reaction [AHR protein binds to COL17A1 promoter] (PMID 19654925)
- Benzo(a)pyrene promotes the reaction [AHR protein binds to COL4A5 promoter] (PMID 19654925)
- Benzo(a)pyrene promotes the reaction [AHR protein binds to COL5A1 promoter] (PMID 19654925)
- Benzo(a)pyrene promotes the reaction [AHR protein binds to COL9A3 promoter] (PMID 19654925)
- Benzo(a)pyrene promotes the reaction [AHR protein binds to COLEC11 promoter] (PMID 19654925)
- Benzo(a)pyrene promotes the reaction [AHR protein binds to COMMD5 promoter] (PMID 19654925)
- Benzo(a)pyrene promotes the reaction [AHR protein binds to COQ4 promoter] (PMID 19654925)
- Benzo(a)pyrene promotes the reaction [AHR protein binds to COX7B promoter] (PMID 19654925)
- Benzo(a)pyrene promotes the reaction [AHR protein binds to CRB3 promoter] (PMID 19654925)
- Benzo(a)pyrene promotes the reaction [AHR protein binds to CREB5 promoter] (PMID 19654925)
- Benzo(a)pyrene promotes the reaction [AHR protein binds to CREBBP promoter] (PMID 19654925)
- Benzo(a)pyrene promotes the reaction [AHR protein binds to CRTC1 promoter] (PMID 19654925)
- Benzo(a)pyrene promotes the reaction [AHR protein binds to CRYBA4 promoter] (PMID 19654925)
- Benzo(a)pyrene promotes the reaction [AHR protein binds to CRYM promoter] (PMID 19654925)
- Benzo(a)pyrene promotes the reaction [AHR protein binds to CSPG4 promoter] (PMID 19654925)
- Benzo(a)pyrene promotes the reaction [AHR protein binds to CST7 promoter] (PMID 19654925)
- Benzo(a)pyrene promotes the reaction [AHR protein binds to CTDSPL promoter] (PMID 19654925)
- Benzo(a)pyrene promotes the reaction [AHR protein binds to CTNNBIP1 promoter] (PMID 19654925)
- Benzo(a)pyrene promotes the reaction [AHR protein binds to CTSE promoter] (PMID 19654925)
- Benzo(a)pyrene promotes the reaction [AHR protein binds to CTSH promoter] (PMID 19654925)
- Benzo(a)pyrene promotes the reaction [AHR protein binds to CTSLL3 promoter] (PMID 19654925)
- Benzo(a)pyrene promotes the reaction [AHR protein binds to CYB561D2 promoter] (PMID 19654925)
- Benzo(a)pyrene promotes the reaction [AHR protein binds to CYBA promoter] (PMID 19654925)
- Benzo(a)pyrene promotes the reaction [AHR protein binds to CYP1A1 promoter] (PMID 19666105)
- Benzo(a)pyrene promotes the reaction [AHR protein binds to CYP1B1 promoter] (PMID 19654925)
- Benzo(a)pyrene promotes the reaction [AHR protein binds to CYP26B1 promoter] (PMID 19654925)
- Benzo(a)pyrene promotes the reaction [AHR protein binds to CYP2B19 promoter] (PMID 19654925)
- Benzo(a)pyrene promotes the reaction [AHR protein binds to CYP2S1 promoter] (PMID 21995607)
- Benzo(a)pyrene promotes the reaction [AHR protein binds to CYP46A1 promoter] (PMID 19654925)
- Benzo(a)pyrene promotes the reaction [AHR protein binds to CYP4A14 promoter] (PMID 19654925)
- Benzo(a)pyrene promotes the reaction [AHR protein binds to DAO promoter] (PMID 19654925)
- Benzo(a)pyrene promotes the reaction [AHR protein binds to DARS1 promoter] (PMID 19654925)
- Benzo(a)pyrene promotes the reaction [AHR protein binds to DBNDD1 promoter] (PMID 19654925)
- Benzo(a)pyrene promotes the reaction [AHR protein binds to DBR1 promoter] (PMID 19654925)
- Benzo(a)pyrene promotes the reaction [AHR protein binds to DCLRE1C promoter] (PMID 19654925)
- Benzo(a)pyrene promotes the reaction [AHR protein binds to DCUN1D1 promoter] (PMID 19654925)
- Benzo(a)pyrene promotes the reaction [AHR protein binds to DDX28 promoter] (PMID 19654925)
- Benzo(a)pyrene promotes the reaction [AHR protein binds to DDX6 promoter] (PMID 19654925)
- Benzo(a)pyrene promotes the reaction [AHR protein binds to DEFB10 promoter] (PMID 19654925)
- Benzo(a)pyrene promotes the reaction [AHR protein binds to DEFB9 promoter] (PMID 19654925)
- Benzo(a)pyrene promotes the reaction [AHR protein binds to DGAT1 promoter] (PMID 19654925)
- Benzo(a)pyrene promotes the reaction [AHR protein binds to DGKQ promoter] (PMID 19654925)
- Benzo(a)pyrene promotes the reaction [AHR protein binds to DHDDS promoter] (PMID 19654925)
- Benzo(a)pyrene promotes the reaction [AHR protein binds to DIRAS2 promoter] (PMID 19654925)
- Benzo(a)pyrene promotes the reaction [AHR protein binds to DNAJB2 promoter] (PMID 19654925)
- Benzo(a)pyrene promotes the reaction [AHR protein binds to DNAJC11 promoter] (PMID 19654925)
- Benzo(a)pyrene promotes the reaction [AHR protein binds to DNALI1 promoter] (PMID 19654925)
- Benzo(a)pyrene promotes the reaction [AHR protein binds to DNASE1L1 promoter] (PMID 19654925)
- Benzo(a)pyrene promotes the reaction [AHR protein binds to DOK3 promoter] (PMID 19654925)
- Benzo(a)pyrene promotes the reaction [AHR protein binds to DPP6 promoter] (PMID 19654925)
- Benzo(a)pyrene promotes the reaction [AHR protein binds to DUSP2 promoter] (PMID 19654925)
- Benzo(a)pyrene promotes the reaction [AHR protein binds to DYNLT2B promoter] (PMID 19654925)
- Benzo(a)pyrene promotes the reaction [AHR protein binds to E2F4 promoter] (PMID 19654925)
- Benzo(a)pyrene promotes the reaction [AHR protein binds to EBF2 promoter] (PMID 19654925)
- Benzo(a)pyrene promotes the reaction [AHR protein binds to EDN1 promoter] (PMID 19654925)
- Benzo(a)pyrene promotes the reaction [AHR protein binds to EDN2 promoter] (PMID 19654925)
- Benzo(a)pyrene promotes the reaction [AHR protein binds to EEF1A1 promoter] (PMID 19654925)
- Benzo(a)pyrene promotes the reaction [AHR protein binds to EFHD1 promoter] (PMID 19654925)
- Benzo(a)pyrene promotes the reaction [AHR protein binds to EGFL7 promoter] (PMID 19654925)
- Benzo(a)pyrene promotes the reaction [AHR protein binds to EGFL8 promoter] (PMID 19654925)
- Benzo(a)pyrene promotes the reaction [AHR protein binds to ELFN1 promoter] (PMID 19654925)
- Benzo(a)pyrene promotes the reaction [AHR protein binds to ELMOD3 promoter] (PMID 19654925)
- Benzo(a)pyrene promotes the reaction [AHR protein binds to ELOVL1 promoter] (PMID 19654925)
- Benzo(a)pyrene promotes the reaction [AHR protein binds to ENGASE promoter] (PMID 19654925)
- Benzo(a)pyrene promotes the reaction [AHR protein binds to ENTPD4 promoter] (PMID 19654925)
- Benzo(a)pyrene promotes the reaction [AHR protein binds to EPCAM promoter] (PMID 19654925)
- Benzo(a)pyrene promotes the reaction [AHR protein binds to ERBB2 promoter] (PMID 19654925)
- Benzo(a)pyrene promotes the reaction [AHR protein binds to ERF promoter] (PMID 19654925)
- Benzo(a)pyrene promotes the reaction [AHR protein binds to ESPN promoter] (PMID 19654925)
- Benzo(a)pyrene promotes the reaction [AHR protein binds to EVA1B promoter] (PMID 19654925)
- Benzo(a)pyrene promotes the reaction [AHR protein binds to EVC2 promoter] (PMID 19654925)
- Benzo(a)pyrene promotes the reaction [AHR protein binds to EXOC8 promoter] (PMID 19654925)
- Benzo(a)pyrene promotes the reaction [AHR protein binds to EZR promoter] (PMID 19654925)
- Benzo(a)pyrene promotes the reaction [AHR protein binds to FAM118A promoter] (PMID 19654925)
- Benzo(a)pyrene promotes the reaction [AHR protein binds to FAM149B promoter] (PMID 19654925)
- Benzo(a)pyrene promotes the reaction [AHR protein binds to FAM171A2 promoter] (PMID 19654925)
- Benzo(a)pyrene promotes the reaction [AHR protein binds to FAM193B promoter] (PMID 19654925)
- Benzo(a)pyrene promotes the reaction [AHR protein binds to FATE1 promoter] (PMID 19654925)
- Benzo(a)pyrene promotes the reaction [AHR protein binds to FBLN1 promoter] (PMID 19654925)
- Benzo(a)pyrene promotes the reaction [AHR protein binds to FBXW26 promoter] (PMID 19654925)
- Benzo(a)pyrene promotes the reaction [AHR protein binds to FCRL2 promoter] (PMID 19654925)
- Benzo(a)pyrene promotes the reaction [AHR protein binds to FDX1 promoter] (PMID 19654925)
- Benzo(a)pyrene promotes the reaction [AHR protein binds to FDX2 promoter] (PMID 19654925)
- Benzo(a)pyrene promotes the reaction [AHR protein binds to FEM1A promoter] (PMID 19654925)
- Benzo(a)pyrene promotes the reaction [AHR protein binds to FEV promoter] (PMID 19654925)
- Benzo(a)pyrene promotes the reaction [AHR protein binds to FGF16 promoter] (PMID 19654925)
- Benzo(a)pyrene promotes the reaction [AHR protein binds to FGFR3 promoter] (PMID 19654925)
- Benzo(a)pyrene promotes the reaction [AHR protein binds to FLRT1 promoter] (PMID 19654925)
- Benzo(a)pyrene promotes the reaction [AHR protein binds to FOLR2 promoter] (PMID 19654925)
- Benzo(a)pyrene promotes the reaction [AHR protein binds to FOXB2 promoter] (PMID 19654925)
- Benzo(a)pyrene promotes the reaction [AHR protein binds to FOXF2 promoter] (PMID 19654925)
- Benzo(a)pyrene promotes the reaction [AHR protein binds to FOXI1 promoter] (PMID 19654925)
- Benzo(a)pyrene promotes the reaction [AHR protein binds to FOXI2 promoter] (PMID 19654925)
- Benzo(a)pyrene promotes the reaction [AHR protein binds to FSTL3 promoter] (PMID 19654925)
- Benzo(a)pyrene promotes the reaction [AHR protein binds to FUCA1 promoter] (PMID 19654925)
- Benzo(a)pyrene promotes the reaction [AHR protein binds to FXR1 promoter] (PMID 19654925)
- Benzo(a)pyrene promotes the reaction [AHR protein binds to FXYD1 promoter] (PMID 19654925)
- Benzo(a)pyrene promotes the reaction [AHR protein binds to FXYD2 promoter] (PMID 19654925)
- Benzo(a)pyrene promotes the reaction [AHR protein binds to GABRP promoter] (PMID 19654925)
- Benzo(a)pyrene promotes the reaction [AHR protein binds to GALNT6 promoter] (PMID 19654925)
- Benzo(a)pyrene promotes the reaction [AHR protein binds to GALNT9 promoter] (PMID 19654925)
- Benzo(a)pyrene promotes the reaction [AHR protein binds to GALNTL5 promoter] (PMID 19654925)
- Benzo(a)pyrene promotes the reaction [AHR protein binds to GBP10 promoter] (PMID 19654925)
- Benzo(a)pyrene promotes the reaction [AHR protein binds to GCC1 promoter] (PMID 19654925)
- Benzo(a)pyrene promotes the reaction [AHR protein binds to GCGR promoter] (PMID 19654925)
- Benzo(a)pyrene promotes the reaction [AHR protein binds to GDPD5 promoter] (PMID 19654925)
- Benzo(a)pyrene promotes the reaction [AHR protein binds to GH promoter] (PMID 19654925)
- Benzo(a)pyrene promotes the reaction [AHR protein binds to GIGYF1 promoter] (PMID 19654925)
- Benzo(a)pyrene promotes the reaction [AHR protein binds to GIMAP7 promoter] (PMID 19654925)
- Benzo(a)pyrene promotes the reaction [AHR protein binds to GIMAP9 promoter] (PMID 19654925)
- Benzo(a)pyrene promotes the reaction [AHR protein binds to GIT1 promoter] (PMID 19654925)
- Benzo(a)pyrene promotes the reaction [AHR protein binds to GLDN promoter] (PMID 19654925)
- Benzo(a)pyrene promotes the reaction [AHR protein binds to GLRA4 promoter] (PMID 19654925)
- Benzo(a)pyrene promotes the reaction [AHR protein binds to GMCL1 promoter] (PMID 19654925)
- Benzo(a)pyrene promotes the reaction [AHR protein binds to GMFG promoter] (PMID 19654925)
- Benzo(a)pyrene promotes the reaction [AHR protein binds to GMIP promoter] (PMID 19654925)
- Benzo(a)pyrene promotes the reaction [AHR protein binds to GMPPB promoter] (PMID 19654925)
- Benzo(a)pyrene promotes the reaction [AHR protein binds to GNAL promoter] (PMID 19654925)
- Benzo(a)pyrene promotes the reaction [AHR protein binds to GNL2 promoter] (PMID 19654925)
- Benzo(a)pyrene promotes the reaction [AHR protein binds to GNS promoter] (PMID 19654925)
- Benzo(a)pyrene promotes the reaction [AHR protein binds to GPAA1 promoter] (PMID 19654925)
- Benzo(a)pyrene promotes the reaction [AHR protein binds to GPHA2 promoter] (PMID 19654925)
- Benzo(a)pyrene promotes the reaction [AHR protein binds to GPR137 promoter] (PMID 19654925)
- Benzo(a)pyrene promotes the reaction [AHR protein binds to GPR150 promoter] (PMID 19654925)
- Benzo(a)pyrene promotes the reaction [AHR protein binds to GPR17 promoter] (PMID 19654925)
- Benzo(a)pyrene promotes the reaction [AHR protein binds to GPR183 promoter] (PMID 19654925)
- Benzo(a)pyrene promotes the reaction [AHR protein binds to GPR61 promoter] (PMID 19654925)
- Benzo(a)pyrene promotes the reaction [AHR protein binds to GRIN3B promoter] (PMID 19654925)
- Benzo(a)pyrene promotes the reaction [AHR protein binds to GRK4 promoter] (PMID 19654925)
- Benzo(a)pyrene promotes the reaction [AHR protein binds to GRM6 promoter] (PMID 19654925)
- Benzo(a)pyrene promotes the reaction [AHR protein binds to GSTA2 promoter] (PMID 19654925)
- Benzo(a)pyrene promotes the reaction [AHR protein binds to GSTM4 promoter] (PMID 19654925)
- Benzo(a)pyrene promotes the reaction [AHR protein binds to GTF2H3 promoter] (PMID 19654925)
- Benzo(a)pyrene promotes the reaction [AHR protein binds to GUSB promoter] (PMID 19654925)
- Benzo(a)pyrene promotes the reaction [AHR protein binds to H2-M10.3 promoter] (PMID 19654925)
- Benzo(a)pyrene promotes the reaction [AHR protein binds to H2-Q7 promoter] (PMID 19654925)
- Benzo(a)pyrene promotes the reaction [AHR protein binds to H3C10 promoter] (PMID 19654925)
- Benzo(a)pyrene promotes the reaction [AHR protein binds to H4C2 promoter] (PMID 19654925)
- Benzo(a)pyrene promotes the reaction [AHR protein binds to HACD4 promoter] (PMID 19654925)
- Benzo(a)pyrene promotes the reaction [AHR protein binds to HAUS2 promoter] (PMID 19654925)
- Benzo(a)pyrene promotes the reaction [AHR protein binds to HCLS1 promoter] (PMID 19654925)
- Benzo(a)pyrene promotes the reaction [AHR protein binds to HES5 promoter] (PMID 19654925)
- Benzo(a)pyrene promotes the reaction [AHR protein binds to HEXA promoter] (PMID 19654925)
- Benzo(a)pyrene promotes the reaction [AHR protein binds to HEY2 promoter] (PMID 19654925)
- Benzo(a)pyrene promotes the reaction [AHR protein binds to HHATL promoter] (PMID 19654925)
- Benzo(a)pyrene promotes the reaction [AHR protein binds to HIC1 promoter] (PMID 19654925)
- Benzo(a)pyrene promotes the reaction [AHR protein binds to HOMER1 promoter] (PMID 19654925)
- Benzo(a)pyrene promotes the reaction [AHR protein binds to HOXD13 promoter] (PMID 19654925)
- Benzo(a)pyrene promotes the reaction [AHR protein binds to HP1BP3 promoter] (PMID 19654925)
- Benzo(a)pyrene promotes the reaction [AHR protein binds to HRH1 promoter] (PMID 19654925)
- Benzo(a)pyrene promotes the reaction [AHR protein binds to HRH3 promoter] (PMID 19654925)
- Benzo(a)pyrene promotes the reaction [AHR protein binds to HS3ST3B1 promoter] (PMID 19654925)
- Benzo(a)pyrene promotes the reaction [AHR protein binds to HSF4 promoter] (PMID 19654925)
- Benzo(a)pyrene promotes the reaction [AHR protein binds to HSPB8 promoter] (PMID 19654925)
- Benzo(a)pyrene promotes the reaction [AHR protein binds to HTR5A promoter] (PMID 19654925)
- Benzo(a)pyrene promotes the reaction [AHR protein binds to HTR7 promoter] (PMID 19654925)
- Benzo(a)pyrene promotes the reaction [AHR protein binds to HYCC1 promoter] (PMID 19654925)
- Benzo(a)pyrene promotes the reaction [AHR protein binds to IFI205 promoter] (PMID 19654925)
- Benzo(a)pyrene promotes the reaction [AHR protein binds to IFIT1 promoter] (PMID 19654925)
- Benzo(a)pyrene promotes the reaction [AHR protein binds to IFNL3 promoter] (PMID 19654925)
- Benzo(a)pyrene promotes the reaction [AHR protein binds to IGFALS promoter] (PMID 19654925)
- Benzo(a)pyrene promotes the reaction [AHR protein binds to IL17C promoter] (PMID 19654925)
- Benzo(a)pyrene promotes the reaction [AHR protein binds to IL4 promoter] (PMID 19654925)
- Benzo(a)pyrene promotes the reaction [AHR protein binds to ING5 promoter] (PMID 19654925)
- Benzo(a)pyrene promotes the reaction [AHR protein binds to INPP5B promoter] (PMID 19654925)
- Benzo(a)pyrene promotes the reaction [AHR protein binds to INTS7 promoter] (PMID 19654925)
- Benzo(a)pyrene promotes the reaction [AHR protein binds to IRF2BP1 promoter] (PMID 19654925)
- Benzo(a)pyrene promotes the reaction [AHR protein binds to ITGA9 promoter] (PMID 19654925)
- Benzo(a)pyrene promotes the reaction [AHR protein binds to ITGB4 promoter] (PMID 19654925)
- Benzo(a)pyrene promotes the reaction [AHR protein binds to ITM2C promoter] (PMID 19654925)
- Benzo(a)pyrene promotes the reaction [AHR protein binds to ITPK1 promoter] (PMID 19654925)
- Benzo(a)pyrene promotes the reaction [AHR protein binds to ITPR2 promoter] (PMID 19654925)
- Benzo(a)pyrene promotes the reaction [AHR protein binds to IZUMO1R promoter] (PMID 19654925)
- Benzo(a)pyrene promotes the reaction [AHR protein binds to KANK3 promoter] (PMID 19654925)
- Benzo(a)pyrene promotes the reaction [AHR protein binds to KBTBD12 promoter] (PMID 19654925)
- Benzo(a)pyrene promotes the reaction [AHR protein binds to KBTBD7 promoter] (PMID 19654925)
- Benzo(a)pyrene promotes the reaction [AHR protein binds to KCNAB3 promoter] (PMID 19654925)
- Benzo(a)pyrene promotes the reaction [AHR protein binds to KCNE4 promoter] (PMID 19654925)
- Benzo(a)pyrene promotes the reaction [AHR protein binds to KCNF1 promoter] (PMID 19654925)
- Benzo(a)pyrene promotes the reaction [AHR protein binds to KCNH5 promoter] (PMID 19654925)
- Benzo(a)pyrene promotes the reaction [AHR protein binds to KCNIP2 promoter] (PMID 19654925)
- Benzo(a)pyrene promotes the reaction [AHR protein binds to KCNK18 promoter] (PMID 19654925)
- Benzo(a)pyrene promotes the reaction [AHR protein binds to KCNK6 promoter] (PMID 19654925)
- Benzo(a)pyrene promotes the reaction [AHR protein binds to KCNMB1 promoter] (PMID 19654925)
- Benzo(a)pyrene promotes the reaction [AHR protein binds to KCNN3 promoter] (PMID 19654925)
- Benzo(a)pyrene promotes the reaction [AHR protein binds to KCNT1 promoter] (PMID 19654925)
- Benzo(a)pyrene promotes the reaction [AHR protein binds to KDM2B promoter] (PMID 19654925)
- Benzo(a)pyrene promotes the reaction [AHR protein binds to KIF1A promoter] (PMID 19654925)
- Benzo(a)pyrene promotes the reaction [AHR protein binds to KIF21B promoter] (PMID 19654925)
- Benzo(a)pyrene promotes the reaction [AHR protein binds to KLF9 promoter] (PMID 21995607)
- Benzo(a)pyrene promotes the reaction [AHR protein binds to KLHL26 promoter] (PMID 19654925)
- Benzo(a)pyrene promotes the reaction [AHR protein binds to KLK7 promoter] (PMID 19654925)
- Benzo(a)pyrene promotes the reaction [AHR protein binds to KRT18 promoter] (PMID 19654925)
- Benzo(a)pyrene promotes the reaction [AHR protein binds to KRT79 promoter] (PMID 19654925)
- Benzo(a)pyrene promotes the reaction [AHR protein binds to KRT7 promoter] (PMID 19654925)
- Benzo(a)pyrene promotes the reaction [AHR protein binds to LAMC3 promoter] (PMID 19654925)
- Benzo(a)pyrene promotes the reaction [AHR protein binds to LATS2 promoter] (PMID 19654925)
- Benzo(a)pyrene promotes the reaction [AHR protein binds to LCN3 promoter] (PMID 19654925)
- Benzo(a)pyrene promotes the reaction [AHR protein binds to LCN4 promoter] (PMID 19654925)
- Benzo(a)pyrene promotes the reaction [AHR protein binds to LDB3 promoter] (PMID 19654925)
- Benzo(a)pyrene promotes the reaction [AHR protein binds to LGALS1 promoter] (PMID 19654925)
- Benzo(a)pyrene promotes the reaction [AHR protein binds to LHX3 promoter] (PMID 19654925)
- Benzo(a)pyrene promotes the reaction [AHR protein binds to LIMS2 promoter] (PMID 19654925)
- Benzo(a)pyrene promotes the reaction [AHR protein binds to LINCR promoter] (PMID 19654925)
- Benzo(a)pyrene promotes the reaction [AHR protein binds to LINGO1 promoter] (PMID 19654925)
- Benzo(a)pyrene promotes the reaction [AHR protein binds to LINGO4 promoter] (PMID 19654925)
- Benzo(a)pyrene promotes the reaction [AHR protein binds to LMBR1 promoter] (PMID 19654925)
- Benzo(a)pyrene promotes the reaction [AHR protein binds to LMF2 promoter] (PMID 19654925)
- Benzo(a)pyrene promotes the reaction [AHR protein binds to LOXL4 promoter] (PMID 19654925)
- Benzo(a)pyrene promotes the reaction [AHR protein binds to LPCAT1 promoter] (PMID 19654925)
- Benzo(a)pyrene promotes the reaction [AHR protein binds to LRFN2 promoter] (PMID 19654925)
- Benzo(a)pyrene promotes the reaction [AHR protein binds to LRFN3 promoter] (PMID 19654925)
- Benzo(a)pyrene promotes the reaction [AHR protein binds to LRRC41 promoter] (PMID 19654925)
- Benzo(a)pyrene promotes the reaction [AHR protein binds to LRRC57 promoter] (PMID 19654925)
- Benzo(a)pyrene promotes the reaction [AHR protein binds to LRRN4 promoter] (PMID 19654925)
- Benzo(a)pyrene promotes the reaction [AHR protein binds to LYRM7 promoter] (PMID 19654925)
- Benzo(a)pyrene promotes the reaction [AHR protein binds to MAK promoter] (PMID 19654925)
- Benzo(a)pyrene promotes the reaction [AHR protein binds to MAMDC2 promoter] (PMID 19654925)
- Benzo(a)pyrene promotes the reaction [AHR protein binds to MANF promoter] (PMID 19654925)
- Benzo(a)pyrene promotes the reaction [AHR protein binds to MAP2K2 promoter] (PMID 19654925)
- Benzo(a)pyrene promotes the reaction [AHR protein binds to MAP3K11 promoter] (PMID 19654925)
